monothiocarbonate (cpd25010) in ModelSEED biochemistry

formula CHO2S, charge -1, mass 78.0; SMILES O=C(O)[S-]; InChIKey HDFRDWFLWVCOGP-UHFFFAOYSA-M

MetaCyc CPD-8042

Formed in:
- H2O + Carbonyl sulfide <=> H+ + monothiocarbonate (rxn40760)
- H2O + sulfinylidenemethanethione <=> H+ + S + monothiocarbonate (rxn47481)
Consumed in:
- monothiocarbonate => CO2 + H2S (rxn40877)